Organism: Nitrosococcus oceani (strain ATCC 19707 / BCRC 17464 / JCM 30415 / NCIMB 11848 / C-107)

Sub-pathway: precorrin-2 from uroporphyrinogen III
Step 1 of 1: Siroheme synthase, gene cysG (Noc_0863), UniProt Q3JCS0, EC 2.1.1.107, 1.3.1.76, 4.99.1.4
  uroporphyrinogen III + 2 S-adenosyl-L-methionine = precorrin-2 + 2 S-adenosyl-L-homocysteine + H(+) [RHEA:32459]
  precorrin-2 + NAD(+) = sirohydrochlorin + NADH + 2 H(+) [RHEA:15613]
  siroheme + 2 H(+) = sirohydrochlorin + Fe(2+) [RHEA:24360]
  Evidence for the pathway: by sequence model

Sub-pathway: sirohydrochlorin from precorrin-2
Step 1 of 1: Siroheme synthase, gene cysG (Noc_0863), UniProt Q3JCS0, EC 2.1.1.107, 1.3.1.76, 4.99.1.4
  uroporphyrinogen III + 2 S-adenosyl-L-methionine = precorrin-2 + 2 S-adenosyl-L-homocysteine + H(+) [RHEA:32459]
  precorrin-2 + NAD(+) = sirohydrochlorin + NADH + 2 H(+) [RHEA:15613]
  siroheme + 2 H(+) = sirohydrochlorin + Fe(2+) [RHEA:24360]
  Evidence for the pathway: by sequence model

Sub-pathway: siroheme from sirohydrochlorin
Step 1 of 1: Siroheme synthase, gene cysG (Noc_0863), UniProt Q3JCS0, EC 2.1.1.107, 1.3.1.76, 4.99.1.4
  uroporphyrinogen III + 2 S-adenosyl-L-methionine = precorrin-2 + 2 S-adenosyl-L-homocysteine + H(+) [RHEA:32459]
  precorrin-2 + NAD(+) = sirohydrochlorin + NADH + 2 H(+) [RHEA:15613]
  siroheme + 2 H(+) = sirohydrochlorin + Fe(2+) [RHEA:24360]
  Function: Multifunctional enzyme that catalyzes the SAM-dependent methylations of uroporphyrinogen III at position C-2 and C-7 to form precorrin-2 via precorrin-1. Then it catalyzes the NAD-dependent ring dehydrogenation of precorrin-2 to yield sirohydrochlorin. Finally, it catalyzes the ferrochelation of sirohydrochlorin to yield siroheme.
  Evidence for the pathway: by sequence model

Pathway: siroheme biosynthesis (porphyrin-containing compound metabolism) in Nitrosococcus oceani (strain ATCC 19707 / BCRC 17464 / JCM 30415 / NCIMB 11848 / C-107).
